Reaction: ATP + L-Altrose <-> ADP + L-Altrose 1-phosphate (SABIO-RK)
MetaNetX Reaction: MNXR130845

Escherichia coli: galactokinase (EC 2.7.1.6). Source: Structure-based engineering of E. coli galactokinase as a first step toward in vivo glycorandomization (PMID 15975511).
  - ATP + L-Altrose => ADP + L-Altrose 1-phosphate
  - L-Altrose + ATP => L-Altrose 1-phosphate + ADP
  values for mutant Y371H, pH 7.5, 37.0 °C: Km(L-Altrose) 0.00604 M
  values for mutant M173L-Y371H, pH 7.5, 37.0 °C: Km(L-Altrose) 0.00628 M